Regulator: ARAF
Type: protein
Organism: Homo sapiens
Identifier: P10398
Protein name: Serine/threonine-protein kinase A-Raf

Targets:
ARAF up-regulates MAP2K1 by phosphorylation at Ser222, Ser218. PMID 8621729
ARAF up-regulates MAP2K2 by phosphorylation. PMID 21779497
ARAF up-regulates MEK1/2 (protein family) by phosphorylation. PMID 8621729, PMID 21779497
ARAF up-regulates the activity of SLC9A3R2 by phosphorylation at Ser303. PMID 26310448
ARAF destabilizes SMAD2 by phosphorylation. PMID 23591895